Fenpyroximate: biotransformation pathway (enviPath, EAWAG-SOIL)

The major metabolite of fenpyroximate is M-3 with a maximum amount of 10.8 % analysed in one of the two soils after 14 days. Furthermore, M-11 was identified as a minor metabolite with maximum concentrations of 8.8 %. M-11 was observed at concentrations > 5 % in sandy soil Ehime at the subsequent sampling days at study end (day 84 and day 112) and from day 7 until day 56 in loamy sand Kanagawa. The metabolite M-8 never exceeded 5 % of the applied radioactivity.Mineralisation of the [benzyl-14C]-fenpyroximate was found to be extensive with > 50 % CO2 after 100 days, however, the [pyrozole-14C]-labelled moiety showed limited mineralisation with around 17 % CO2 after 112 days. The formation of bound residues increased to a high plateau with maximum levels of 46.0 % TAR in Ehime soil and 58.3 % TAR in Kanagawa soil at study end after 112 days. Based on the high amount of bound residues (of unknown composition) and the limited mineralisation rate of the [pyrazole-14C]-labelled fenpyroximate, the active substance can be classified as highly persistent according to the classification scheme of Beek et al. (2001).